Possible Homo sapiens genes, matched automatically to the figure's text: GSK3B, CTNNB1, SMAD2, SMAD4, SMAD3, SMAD7, BMP7, SMAD5, SMAD1

Caption: (A) Key cellular events of organ fibrosis. Organ damage can trigger infiltration of immune cells, followed by secretion of excessive cytokines/chemokines to activate myofibroblasts. Myofibroblasts are originated from many cell types, such as epithelial cells, mesothelial cells and endothelial cells, through EMT, MMT or EndoMT. Activated myofibroblasts promote organ ECM synthesis/deposition. (B) Key signaling pathway of organ fibrosis. TGF-β participates in the molecular mechanism of fibrosis in Smad-dependent and Smad-independent manner such as MAPK families. Moreover, TGF-β also interacts with other profibrotic pathways, such as the Wnt/β-catenin, Hedgehog and BMP-7 pathways. (TGF-β, transforming growth factor-β; ILs, interleukins; PDGF, platelet-derived growth factor; EMT, epithelial to mesenchymal transition; MMT, mesothelial to mesenchymal transition; EndoMT, endothelial to mesenchymal transition; MMP, matrix metalloproteinase; TIMPs, tissue inhibitors of matrix metalloproteinases; PA, plasminogen activator; PAI, plasminogen activator-inhibitor 1; MAPK, mitogen-activated protein kinase; JNK, JUN amino-terminal kinase; ERK, extracellular signal-regulated kinase; GSK-3β, glycogen synthase kinase-3β; FN, fibronectin).
Paper: Extracellular vesicles as advanced therapeutics for the resolution of organ fibrosis: Current progress and future perspectives. Ke Lv, et al. Front Immunol. 2022;13:1042983. PMC9630482, F2
Pathway figure: Extracellular vesicles as advanced therapeutics for the resolution of organ fibrosis: Current progress and future perspectives
